Curated chemical-gene interactions, Comparative Toxicogenomics Database (part 8 of 18)
Organism: Homo sapiens

- Quercetin inhibits the reaction [the compound results in increased expression of NR1H3 protein] (PMID 23647015)
- Ketoconazole inhibits the reaction [NR1I2 protein results in decreased uptake of and results in decreased metabolism of the compound] (PMID 26616219)
- NR1I2 protein results in decreased uptake of and results in decreased metabolism of the compound (PMID 26616219)
- Polyphenols inhibits the reaction [the compound results in decreased activity of NR1I2 protein] (PMID 21682256)
- Resveratrol inhibits the reaction [NR1I2 protein results in decreased uptake of and results in decreased metabolism of the compound] (PMID 26616219)
- SGK2 mutant form inhibits the reaction [[Simvastatin co-treated with NR1I2 protein] results in increased secretion of the compound] (PMID 24204015)
- [Simvastatin co-treated with NR1I2 protein] results in increased secretion of the compound (PMID 24204015)
- NR1I3 mRNA results in decreased metabolism of the compound (PMID 32428594)
- the compound affects the reaction [NR2F1 protein binds to SHBG promoter] (PMID 17992261)
- NUPR1 results in decreased abundance of the compound (PMID 16822955)
- 2-(1,3-benzodioxol-5-yl)-N-(5-methyl-4-(1-(2-methylbenzoyl)-2,3-dihydroindol-5-yl)-1,3-thiazol-2-yl)acetamide inhibits the reaction [ginsenoside Rg3 inhibits the reaction [the compound results in decreased expression of OCLN protein]] (PMID 39579577)
- Acetylcysteine inhibits the reaction [the compound results in decreased expression of OCLN protein] (PMID 39579577)
- [ginsenoside Rg3 co-treated with Acetylcysteine] inhibits the reaction [the compound results in decreased expression of OCLN protein] (PMID 39579577)
- ginsenoside Rg3 inhibits the reaction [the compound results in decreased expression of OCLN protein] (PMID 39579577)
- Telmisartan inhibits the reaction [the compound results in decreased expression of OCLN mRNA] (PMID 34464088)
- Telmisartan inhibits the reaction [the compound results in decreased expression of OCLN protein] (PMID 34464088)
- acetovanillone inhibits the reaction [the compound results in increased expression of OLR1 mRNA] (PMID 19878672)
- [the compound co-treated with Deferoxamine] results in increased expression of OPA1 mRNA (PMID 33962019)
- Melatonin inhibits the reaction [[the compound co-treated with Deferoxamine] results in increased expression of OPA1 mRNA] (PMID 33962019)
- the compound promotes the reaction [PAIP2 protein binds to SLC2A5 3' UTR] (PMID 12820898)
- Acetylcysteine inhibits the reaction [the compound results in increased activity of PARP1 protein] (PMID 21031461)
- [the compound co-treated with Oxygen deficiency] results in increased activity of PARP1 protein (PMID 27288104)
- [the compound deficiency co-treated with Acetylcysteine] results in increased cleavage of PARP1 protein (PMID 17309078)
- [the compound deficiency co-treated with Tetradecanoylphorbol Acetate] results in increased cleavage of PARP1 protein (PMID 17309078)
- N-(oxo-5,6-dihydrophenanthridin-2-yl)-N,N-dimethylacetamide hydrochloride inhibits the reaction [the compound results in increased activity of PARP1 protein] (PMID 21031461)
- PARP1 protein affects the reaction [the compound results in decreased expression of SIRT1 protein] (PMID 21031461)
- Resveratrol inhibits the reaction [the compound results in increased expression of PARP1 protein modified form] (PMID 24218232)
- SIRT1 protein inhibits the reaction [the compound results in increased acetylation of PARP1 protein] (PMID 28478229)
- SOD2 protein inhibits the reaction [the compound results in increased activity of PARP1 protein] (PMID 14523042)
- PC protein results in increased oxidation of the compound (PMID 23504317)
- Catechin inhibits the reaction [the compound results in increased expression of PCK2 protein] (PMID 24262486)
- Plant Extracts inhibits the reaction [the compound results in increased expression of PCK2 protein] (PMID 24262486)
- [cobaltous chloride co-treated with the compound] results in increased expression of PCNA mRNA (PMID 25192544)
- [cobaltous chloride co-treated with the compound] results in increased expression of PCNA protein (PMID 25192544)
- scutellarin inhibits the reaction [[cobaltous chloride co-treated with the compound] results in increased expression of PCNA mRNA] (PMID 25192544)
- scutellarin inhibits the reaction [[cobaltous chloride co-treated with the compound] results in increased expression of PCNA protein] (PMID 25192544)
- the compound inhibits the reaction [Dichloroacetic Acid results in decreased phosphorylation of PDHA1 protein] (PMID 31654802)
- the compound affects the reaction [Fusaric Acid results in increased expression of PDK1 mRNA] (PMID 31654802)
- the compound affects the reaction [Fusaric Acid results in increased expression of PDK1 protein] (PMID 31654802)
- 2-(4-morpholinyl)-8-phenyl-4H-1-benzopyran-4-one inhibits the reaction [the compound affects the localization of PDX1 protein] (PMID 9873045)
- 2-(4-morpholinyl)-8-phenyl-4H-1-benzopyran-4-one inhibits the reaction [the compound results in increased phosphorylation of and results in increased activity of PDX1 protein] (PMID 9873045)
- calyculin A inhibits the reaction [the compound affects the localization of PDX1 protein] (PMID 11574405)
- [the compound co-treated with sodium arsenite] affects the localization of PDX1 protein (PMID 11574405)
- the compound results in increased phosphorylation of and results in increased activity of PDX1 protein (PMID 9873045)
- Okadaic Acid inhibits the reaction [the compound affects the localization of PDX1 protein] (PMID 11574405)
- Palmitic Acid inhibits the reaction [the compound affects the localization of PDX1 protein] (PMID 22558381)
- SB 203580 inhibits the reaction [the compound affects the localization of PDX1 protein] (PMID 11574405, 9873045)
- SB 203580 inhibits the reaction [[the compound co-treated with sodium arsenite] affects the localization of PDX1 protein] (PMID 11574405)
- SB 203580 inhibits the reaction [the compound results in increased phosphorylation of and results in increased activity of PDX1 protein] (PMID 9873045)
- Wortmannin inhibits the reaction [the compound affects the localization of PDX1 protein] (PMID 11574405, 9873045)
- Wortmannin inhibits the reaction [the compound results in increased phosphorylation of and results in increased activity of PDX1 protein] (PMID 9873045)
- [the compound deficiency co-treated with Oxygen deficiency] results in decreased phosphorylation of PIK3R1 protein (PMID 38528077)
- nuciferine inhibits the reaction [[the compound deficiency co-treated with Oxygen deficiency] results in decreased phosphorylation of PIK3R1 protein] (PMID 38528077)
- Wortmannin inhibits the reaction [nuciferine inhibits the reaction [[the compound deficiency co-treated with Oxygen deficiency] results in decreased phosphorylation of PIK3R1 protein]] (PMID 38528077)
- [the compound deficiency co-treated with Oxygen deficiency] results in decreased phosphorylation of PIK3R2 protein (PMID 38528077)
- nuciferine inhibits the reaction [[the compound deficiency co-treated with Oxygen deficiency] results in decreased phosphorylation of PIK3R2 protein] (PMID 38528077)
- Wortmannin inhibits the reaction [nuciferine inhibits the reaction [[the compound deficiency co-treated with Oxygen deficiency] results in decreased phosphorylation of PIK3R2 protein]] (PMID 38528077)
- [the compound deficiency co-treated with Oxygen deficiency] results in decreased phosphorylation of PIK3R3 protein (PMID 38528077)
- nuciferine inhibits the reaction [[the compound deficiency co-treated with Oxygen deficiency] results in decreased phosphorylation of PIK3R3 protein] (PMID 38528077)
- Wortmannin inhibits the reaction [nuciferine inhibits the reaction [[the compound deficiency co-treated with Oxygen deficiency] results in decreased phosphorylation of PIK3R3 protein]] (PMID 38528077)
- 2-(4-morpholinyl)-8-phenyl-4H-1-benzopyran-4-one inhibits the reaction [Resveratrol inhibits the reaction [the compound results in decreased expression of PIM1 mRNA]] (PMID 27049278)
- 2-(4-morpholinyl)-8-phenyl-4H-1-benzopyran-4-one inhibits the reaction [Resveratrol inhibits the reaction [the compound results in decreased expression of PIM1 protein]] (PMID 27049278)
- Resveratrol inhibits the reaction [the compound results in decreased expression of PIM1 mRNA] (PMID 27049278)
- Resveratrol inhibits the reaction [the compound results in decreased expression of PIM1 protein] (PMID 27049278)
- [the compound co-treated with Deferoxamine] results in increased expression of PINK1 mRNA (PMID 33962019)
- Melatonin inhibits the reaction [[the compound co-treated with Deferoxamine] results in increased expression of PINK1 mRNA] (PMID 33962019)
- Fulvestrant inhibits the reaction [the compound promotes the reaction [Estradiol results in increased phosphorylation of PKM protein]] (PMID 32078667)
- the compound affects the reaction [Fusaric Acid results in increased expression of PKM mRNA] (PMID 31654802)
- the compound affects the reaction [Fusaric Acid results in increased expression of PKM protein] (PMID 31654802)
- the compound deficiency promotes the reaction [SAICAR binds to and results in increased activity of PKM protein] (PMID 23086999)
- the compound promotes the reaction [Estradiol results in increased phosphorylation of PKM protein] (PMID 32078667)
- PKM protein results in increased uptake of the compound (PMID 22574221)
- [the compound co-treated with Deferoxamine] results in increased expression of PMAIP1 mRNA (PMID 33962019)
- Melatonin inhibits the reaction [[the compound co-treated with Deferoxamine] results in increased expression of PMAIP1 mRNA] (PMID 33962019)
- PON2 gene polymorphism affects the abundance of the compound (PMID 16185677)
- acadesine inhibits the reaction [[the compound co-treated with Palmitic Acid] results in decreased expression of PPARA mRNA] (PMID 39265716)
- Allopurinol inhibits the reaction [the compound results in decreased expression of PPARA protein] (PMID 23647015)
- [Bezafibrate binds to and results in increased activity of PPARA protein] which results in decreased abundance of the compound (PMID 20404010)
- Ditiocarb inhibits the reaction [YY1 protein inhibits the reaction [jujuboside A inhibits the reaction [[the compound co-treated with Fatty Acids, Nonesterified] results in decreased expression of PPARA protein]]] (PMID 39059604)
- dorsomorphin promotes the reaction [[the compound co-treated with Palmitic Acid] results in decreased expression of PPARA mRNA] (PMID 39265716)
- [the compound co-treated with Fatty Acids, Nonesterified] results in decreased expression of PPARA protein (PMID 39059604)
- [the compound co-treated with Palmitic Acid] results in decreased expression of PPARA mRNA (PMID 39265716)
- jujuboside A inhibits the reaction [[the compound co-treated with Fatty Acids, Nonesterified] results in decreased expression of PPARA protein] (PMID 39059604)
- PPARGC1A protein affects the reaction [[the compound co-treated with Palmitic Acid] results in decreased expression of PPARA mRNA] (PMID 39265716)
- Quercetin inhibits the reaction [the compound results in decreased expression of PPARA protein] (PMID 23647015)
- TERT protein inhibits the reaction [[the compound co-treated with Palmitic Acid] results in decreased expression of PPARA mRNA] (PMID 39265716)
- TXNIP mRNA promotes the reaction [the compound results in decreased expression of PPARA protein] (PMID 23647015)
- YY1 protein inhibits the reaction [jujuboside A inhibits the reaction [[the compound co-treated with Fatty Acids, Nonesterified] results in decreased expression of PPARA protein]] (PMID 39059604)
- 2-chloro-5-nitrobenzanilide inhibits the reaction [Rosiglitazone inhibits the reaction [the compound results in decreased expression of PPARG protein]] (PMID 21333731)
- acadesine inhibits the reaction [[the compound co-treated with Palmitic Acid] results in decreased expression of PPARG mRNA] (PMID 39265716)
- dorsomorphin promotes the reaction [[the compound co-treated with Palmitic Acid] results in decreased expression of PPARG mRNA] (PMID 39265716)
- [the compound co-treated with Palmitic Acid] results in decreased expression of PPARG mRNA (PMID 39265716)
- PPARGC1A protein affects the reaction [[the compound co-treated with Palmitic Acid] results in decreased expression of PPARG mRNA] (PMID 39265716)
- Rosiglitazone inhibits the reaction [the compound results in decreased expression of PPARG protein] (PMID 21333731)
- TERT protein inhibits the reaction [[the compound co-treated with Palmitic Acid] results in decreased expression of PPARG mRNA] (PMID 39265716)
- acadesine inhibits the reaction [[the compound co-treated with Palmitic Acid] results in decreased expression of PPARGC1A mRNA] (PMID 39265716)
- acadesine inhibits the reaction [[the compound co-treated with Palmitic Acid] results in decreased expression of PPARGC1A protein] (PMID 39265716)
- dorsomorphin promotes the reaction [[the compound co-treated with Palmitic Acid] results in decreased expression of PPARGC1A mRNA] (PMID 39265716)
- dorsomorphin promotes the reaction [[the compound co-treated with Palmitic Acid] results in decreased expression of PPARGC1A protein] (PMID 39265716)
- [the compound co-treated with Palmitic Acid] results in decreased expression of PPARGC1A mRNA (PMID 39265716)
- [the compound co-treated with Palmitic Acid] results in decreased expression of PPARGC1A protein (PMID 39265716)
- the compound promotes the reaction [YY1 protein binds to PPARGC1A promoter] (PMID 35445903)
- Nitroprusside inhibits the reaction [the compound deficiency results in decreased expression of PPARGC1A mRNA] (PMID 17855661)
- PPARGC1A protein affects the reaction [[the compound co-treated with Palmitic Acid] results in decreased expression of TERT mRNA] (PMID 39265716)
- PPARGC1A protein affects the reaction [[the compound co-treated with Palmitic Acid] results in decreased expression of TERT protein] (PMID 39265716)
- PPARGC1A protein affects the reaction [[the compound co-treated with Palmitic Acid] results in decreased expression of TFAM mRNA] (PMID 39265716)
- [Pyruvic Acid co-treated with the compound] results in decreased acetylation of PPARGC1A protein (PMID 19071085)
- TERT protein inhibits the reaction [[the compound co-treated with Palmitic Acid] results in decreased expression of PPARGC1A protein] (PMID 39265716)
- YY1 promotes the reaction [the compound results in decreased expression of PPARGC1A protein] (PMID 35445903)
- [imeglimin co-treated with the compound] promotes the reaction [Thapsigargin results in increased expression of PPP1R15A mRNA] (PMID 34588186)
- [PRDX1 protein affects the susceptibility to sodium arsenite] which affects the uptake of the compound (PMID 38067110)
- 6,8-diallyl 5,7-dihydroxy 2-(2-allyl 3-hydroxy 4-methoxyphenyl)1-H benzo(b)pyran-4-one inhibits the reaction [the compound results in decreased phosphorylation of and results in decreased activity of PRKAA1 protein] (PMID 16873680)
- Apigenin inhibits the reaction [the compound results in decreased phosphorylation of and results in decreased activity of PRKAA1 protein] (PMID 16873680)
- the compound inhibits the reaction [SGA 360 results in increased phosphorylation of PRKAA1 protein] (PMID 31225620)
- the compound results in decreased phosphorylation of and results in decreased activity of PRKAA1 protein (PMID 16873680, 18482975)
- Metformin inhibits the reaction [the compound results in decreased phosphorylation of and results in decreased activity of PRKAA1 protein] (PMID 16873680)
- PRKAA1 protein affects the reaction [Metformin inhibits the reaction [the compound deficiency results in increased chemical synthesis of Reactive Oxygen Species]] (PMID 16380484)
- PRKAA1 protein affects the reaction [Ribonucleosides inhibits the reaction [the compound deficiency results in increased chemical synthesis of Reactive Oxygen Species]] (PMID 16380484)
- PRKAA1 protein affects the reaction [Rosiglitazone inhibits the reaction [the compound affects the localization of RAC1 protein]] (PMID 17916771)
- PRKAA1 protein affects the reaction [Rosiglitazone inhibits the reaction [the compound results in increased abundance of Reactive Oxygen Species]] (PMID 17916771)
- Resveratrol inhibits the reaction [the compound results in decreased phosphorylation of and results in decreased activity of PRKAA1 protein] (PMID 16873680)
- [Resveratrol results in increased activity of SIRT1 protein] inhibits the reaction [the compound results in decreased phosphorylation of and results in decreased activity of PRKAA1 protein] (PMID 18482975)
- the compound results in decreased phosphorylation of and results in decreased activity of PRKAA2 protein (PMID 18482975)
- PRKAA2 protein promotes the reaction [Resveratrol inhibits the reaction [the compound results in increased abundance of Triglycerides]] (PMID 18482975)
- PRKAA2 protein promotes the reaction [SIRT1 protein inhibits the reaction [the compound results in increased abundance of Triglycerides]] (PMID 18482975)
- Resveratrol inhibits the reaction [the compound results in decreased phosphorylation of and results in decreased activity of PRKAA2 protein] (PMID 18482975)
- [Resveratrol inhibits the reaction [the compound results in decreased phosphorylation of and results in decreased activity of PRKAA2 protein]] which results in decreased abundance of Triglycerides (PMID 18482975)
- [Resveratrol results in increased activity of SIRT1 protein] inhibits the reaction [the compound results in decreased phosphorylation of and results in decreased activity of PRKAA2 protein] (PMID 18482975)
- SIRT1 protein promotes the reaction [[Resveratrol inhibits the reaction [the compound results in decreased phosphorylation of and results in decreased activity of PRKAA2 protein]] which results in decreased abundance of Triglycerides] (PMID 18482975)
- 5,21 - 12,17-dimetheneo-18H-dibenzo(i,o)pyrrolo(3,4-1)(1,8)diazacyclohexandecine-18,10(19H)dione,8((dimethylamino)methyl)-6,7,8,9,10,11-hexahydro,monomethanesulfonate inhibits the reaction [the compound results in increased expression of PRKCB protein] (PMID 16285992)
- 5,21 - 12,17-dimetheneo-18H-dibenzo(i,o)pyrrolo(3,4-1)(1,8)diazacyclohexandecine-18,10(19H)dione,8((dimethylamino)methyl)-6,7,8,9,10,11-hexahydro,monomethanesulfonate inhibits the reaction [the compound results in increased expression of PRKCB protein alternative form] (PMID 16285992)
- bisindolylmaleimide I inhibits the reaction [the compound results in increased expression of PRKCB protein] (PMID 16285992)
- bisindolylmaleimide I inhibits the reaction [the compound results in increased expression of PRKCB protein alternative form] (PMID 16285992)
- manganese(III)-tetrakis(4-benzoic acid)porphyrin inhibits the reaction [the compound results in increased expression of PRKCB protein] (PMID 16285992)
- manganese(III)-tetrakis(4-benzoic acid)porphyrin inhibits the reaction [the compound results in increased expression of PRKCB protein alternative form] (PMID 16285992)
- Mannitol inhibits the reaction [the compound results in increased expression of PRKCB protein] (PMID 16285992)
- Mannitol inhibits the reaction [the compound results in increased expression of PRKCB protein alternative form] (PMID 16285992)
- Resveratrol inhibits the reaction [the compound results in increased activity of PRKCB protein] (PMID 20578705)
- Thenoyltrifluoroacetone inhibits the reaction [the compound results in increased expression of PRKCB protein] (PMID 16285992)
- Thenoyltrifluoroacetone inhibits the reaction [the compound results in increased expression of PRKCB protein alternative form] (PMID 16285992)
- 5,21 - 12,17-dimetheneo-18H-dibenzo(i,o)pyrrolo(3,4-1)(1,8)diazacyclohexandecine-18,10(19H)dione,8((dimethylamino)methyl)-6,7,8,9,10,11-hexahydro,monomethanesulfonate inhibits the reaction [the compound results in increased expression of PRKCD protein] (PMID 16285992)
- bisindolylmaleimide I inhibits the reaction [the compound results in increased expression of PRKCD protein] (PMID 16285992)
- manganese(III)-tetrakis(4-benzoic acid)porphyrin inhibits the reaction [the compound results in increased expression of PRKCD protein] (PMID 16285992)
- Mannitol inhibits the reaction [the compound results in increased expression of PRKCD protein] (PMID 16285992)
- Thenoyltrifluoroacetone inhibits the reaction [the compound results in increased expression of PRKCD protein] (PMID 16285992)
- [PRNP protein results in increased expression of SLC2A1 protein] which results in increased uptake of the compound (PMID 21265952)
- 2-chloro-5-nitrobenzanilide inhibits the reaction [Rosiglitazone inhibits the reaction [the compound results in decreased expression of PTGS2 protein]] (PMID 21333731)
- Captopril inhibits the reaction [the compound results in increased expression of PTGS2 mRNA] (PMID 38115276)
- Carbonyl Cyanide m-Chlorophenyl Hydrazone inhibits the reaction [the compound results in increased expression of PTGS2 mRNA] (PMID 14514642)
- Carbonyl Cyanide m-Chlorophenyl Hydrazone inhibits the reaction [the compound results in increased expression of PTGS2 protein] (PMID 14514642)
- Catechin inhibits the reaction [the compound results in increased expression of PTGS2 mRNA] (PMID 19557821)
- Catechin inhibits the reaction [the compound results in increased expression of PTGS2 protein] (PMID 19557821)
- epigallocatechin gallate inhibits the reaction [the compound results in increased expression of PTGS2 mRNA] (PMID 19557821)
- epigallocatechin gallate inhibits the reaction [the compound results in increased expression of PTGS2 protein] (PMID 19557821)
- huai qi huang inhibits the reaction [the compound results in increased expression of PTGS2 mRNA] (PMID 38115276)
- Luteolin inhibits the reaction [the compound results in increased expression of PTGS2 mRNA] (PMID 19557821)
- Luteolin inhibits the reaction [the compound results in increased expression of PTGS2 protein] (PMID 19557821)
- [Oxygen deficiency co-treated with the compound deficiency] inhibits the reaction [Vehicle Emissions results in increased expression of PTGS2 protein] (PMID 28400208)
- Quercetin inhibits the reaction [the compound results in increased expression of PTGS2 mRNA] (PMID 19557821)
- Quercetin inhibits the reaction [the compound results in increased expression of PTGS2 protein] (PMID 19557821)
- Resveratrol inhibits the reaction [the compound results in increased expression of PTGS2 protein] (PMID 20578705)
- Rosiglitazone inhibits the reaction [the compound results in decreased expression of PTGS2 protein] (PMID 21333731)
- Rutin inhibits the reaction [the compound results in increased expression of PTGS2 mRNA] (PMID 19557821)
- Rutin inhibits the reaction [the compound results in increased expression of PTGS2 protein] (PMID 19557821)
- Thenoyltrifluoroacetone inhibits the reaction [the compound results in increased expression of PTGS2 mRNA] (PMID 14514642)
- Thenoyltrifluoroacetone inhibits the reaction [the compound results in increased expression of PTGS2 protein] (PMID 14514642)
- Allopurinol inhibits the reaction [the compound results in increased expression of PYCARD protein] (PMID 23647015)
- bellidifolin inhibits the reaction [[Oxygen deficiency co-treated with the compound deficiency] results in increased expression of PYCARD protein] (PMID 37127800)
- [Oxygen deficiency co-treated with the compound deficiency] results in increased expression of PYCARD protein (PMID 37127800)
- Quercetin inhibits the reaction [the compound results in increased expression of PYCARD protein] (PMID 23647015)
- Atorvastatin inhibits the reaction [the compound results in increased localization of RAC1 protein] (PMID 17279352)
- bisindolylmaleimide I inhibits the reaction [the compound affects the localization of RAC1 protein] (PMID 17916771)
- geranylgeranyl pyrophosphate inhibits the reaction [Atorvastatin inhibits the reaction [the compound results in increased localization of RAC1 protein]] (PMID 17279352)
- Rosiglitazone inhibits the reaction [the compound affects the localization of RAC1 protein] (PMID 17916771)
- Resveratrol inhibits the reaction [the compound results in increased phosphorylation of RAF1 protein] (PMID 38156429)
- Fluorometholone inhibits the reaction [the compound results in increased expression of RB1 protein] (PMID 35264022)
- RBP4 protein results in increased abundance of the compound (PMID 31228551)
- aspalathin inhibits the reaction [the compound affects the localization of RELA protein] (PMID 25338943)
- Aspirin inhibits the reaction [the compound results in increased expression of RELA protein] (PMID 16600694)
- Bosentan inhibits the reaction [the compound results in increased activity of RELA protein] (PMID 12388107)
- Captopril inhibits the reaction [the compound results in increased phosphorylation of and results in increased localization of RELA protein] (PMID 38115276)
- Catechin inhibits the reaction [the compound affects the localization of RELA protein] (PMID 19557821)
- chelerythrine inhibits the reaction [the compound results in increased activity of RELA protein] (PMID 12388107)
- Clofibrate inhibits the reaction [the compound results in increased expression of RELA protein] (PMID 16600694)
- Curcumin inhibits the reaction [the compound results in increased activity of RELA protein] (PMID 12388107)
- epigallocatechin gallate inhibits the reaction [the compound affects the localization of RELA protein] (PMID 19557821)
- Fenofibrate inhibits the reaction [the compound results in increased expression of RELA protein] (PMID 16600694)
- the compound promotes the reaction [RELA protein binds to SRI promoter] (PMID 33930463)
- the compound results in increased phosphorylation of and results in increased localization of RELA protein (PMID 38115276)
- huai qi huang inhibits the reaction [the compound results in increased phosphorylation of and results in increased localization of RELA protein] (PMID 38115276)
- isoangustone A inhibits the reaction [the compound affects the localization of RELA protein] (PMID 21367880)
- Lipopolysaccharides inhibits the reaction [swietenine inhibits the reaction [the compound results in increased expression of RELA protein]] (PMID 36066211)
- Lipopolysaccharides promotes the reaction [the compound results in increased expression of RELA protein] (PMID 36066211)
- Luteolin inhibits the reaction [the compound affects the localization of RELA protein] (PMID 19557821)
- nothofagin inhibits the reaction [the compound affects the localization of RELA protein] (PMID 25338943)
- Phytic Acid inhibits the reaction [the compound results in increased phosphorylation of RELA protein] (PMID 38000455)
- Polyphenols inhibits the reaction [the compound results in increased phosphorylation of RELA protein] (PMID 21682256)
- pyrrolidine dithiocarbamic acid inhibits the reaction [the compound affects the localization of RELA protein] (PMID 33930463)
- pyrrolidine dithiocarbamic acid inhibits the reaction [the compound results in increased activity of RELA protein] (PMID 12388107)
- pyrrolidine dithiocarbamic acid inhibits the reaction [the compound results in increased expression of RELA protein] (PMID 36066211)
- pyrrolidine dithiocarbamic acid promotes the reaction [swietenine inhibits the reaction [the compound results in increased expression of RELA protein]] (PMID 36066211)
- Quercetin inhibits the reaction [the compound affects the localization of RELA protein] (PMID 19557821)
- RELA protein affects the reaction [the compound results in decreased expression of SRI protein] (PMID 33930463)
- [Resveratrol affects the localization of RELA protein] inhibits the reaction [the compound results in increased expression of TNF mRNA] (PMID 24436987, 24513509)
- [Resveratrol affects the localization of RELA protein] inhibits the reaction [the compound results in increased expression of TNF protein] (PMID 24436987, 24513509)
- [Resveratrol affects the localization of RELA protein] which results in decreased susceptibility to the compound (PMID 24436987)
- Rutin inhibits the reaction [the compound affects the localization of RELA protein] (PMID 19557821)
- sitaxsentan inhibits the reaction [the compound results in increased activity of RELA protein] (PMID 12388107)
- SN50 peptide inhibits the reaction [the compound results in increased activity of RELA protein] (PMID 12388107)
- swietenine inhibits the reaction [the compound results in increased expression of RELA protein] (PMID 36066211)
- RETN protein results in decreased uptake of the compound (PMID 14671216)
- [2',5'-oligoadenylate binds to and results in increased activity of RNASEL protein] which results in increased uptake of the compound (PMID 24651439)

Compound: Glucose (MeSH D005947)
